Pathway figure: An incomplete engagement of the TCR pathway differentiates BT-061 from other anti-CD4 mAbs
Paper: A specific CD4 epitope bound by tregalizumab mediates activation of regulatory T cells by a unique signaling pathway. Bianca Helling, et al. Immunol Cell Biol. 2015 Apr;93(4):396-405. PMC4407014, F4
Possible Homo sapiens genes, matched automatically to the figure's text: UNK, CD4, CD28

Caption: An incomplete engagement of the TCR pathway differentiates BT-061 from other anti-CD4 mAbs. The major signal-transduction pathways downstream of the TCR and the molecules induced by other anti-CD4 mAbs and OKT-3 or BT-061 are shown. A green circle indicates signal induction, a dashed green circle displays a reduced signal induction and a red cross demonstrates no signal induction. The molecules marked gray were not analyzed.
